CRPPA (Homo sapiens): relations recorded in HumanCyc
These relations were computed from reaction records, so a cited paper may support only one of the underlying steps.

CRPPA catalyses a step that follows the step catalysed by CTPS1 [PMID 16179339, 26923585]; CTPS2 [PMID 10899599, 16179339, 26923585]; NME1 [PMID 9924799, 26923585]; NME2 [PMID 9924799, 26923585]; NME2P1 [PMID 26923585]; NME3 [PMID 26923585]; NME4 [PMID 9098850, 26923585]; NME5 [PMID 26923585]; NME6 [PMID 26923585]; NME7 [PMID 26923585].
CRPPA controls consumption of CTP(4-) [PMID 26923585]; D-ribitol 5-phosphate(2-) [PMID 26923585].
CRPPA controls production of CDP-ribitol(2-) [PMID 26923585].